trithionate,NAD+ oxidoreductase
KEGG reaction R00295

Equation
Trithionate + HO- + NAD+ + 2 H2O <=> 3 HSO3- + NADH + H+

Compounds
H2O (C00001, H2O)
NAD+ (C00003, C21H28N7O14P2)
NADH (C00004, C21H29N7O14P2)
H+ (C00080, H)
HO- (C01328, OH)
Trithionate (C01861, S3O6)
HSO3- (C11481, HSO3)

Pathways
Sulfur metabolism (map00920)
Metabolic pathways (map01100)
Microbial metabolism in diverse environments (map01120)

Enzymes
1.9.3.1 Transferred to (EC 1.8.1.22)

Orthologs
dissimilatory sulfite reductase alpha subunit (dsrA, K11180)
dissimilatory sulfite reductase beta subunit (dsrB, K11181)
dissimilatory sulfite reductase flavoprotein subunit (dsrL, K27196)
